MNXR199652: reaction in the MetaNetX namespace

Reaction: leinamycin biosynthesis intermediate 3 (MNXM1562952) + S-sulfanyl-L-cysteine (MNXM735173) = leinamycin biosynthesis intermediate 4 (MNXM1562953)
Mass and charge balanced.

The same reaction in each source database:
- MetaCyc RXN-22926: S-sulfanyl-L-cysteine + leinamycin biosynthesis intermediate 3 => leinamycin biosynthesis intermediate 4
